Pathway figure: Transcriptional and Post-Transcriptional Mechanisms for Oncogenic Overexpression of Ether À Go-Go K+ Channel
Paper: Transcriptional and Post-Transcriptional Mechanisms for Oncogenic Overexpression of Ether À Go-Go K+ Channel. Huixian Lin, et al. PLoS One. 2011;6(5):e20362. PMC3105031, F6

Caption: RA: retinoic acid, which has been shown to enhance miR-34 expression; E2F1/3: E2F1 and E2F3.
